A glycan

Properties:
Mass: 1356.2
Composition: (Gal)1 (GlcNAc)1 (Man)6

The glycan described above: (Gal)1 (GlcNAc)1 (Man)6
KEGG glycan G05259

Cross-references:
CCSD
GlyTouCan: G83199QW
JCGGDB: JCGG-STR011526
